MNXR150376: pentahomomethionine,NADPH:oxygen oxidoreductase (N-hydroxylating, decarboxylating)

Reaction: CO2 + (E)-8-(methylsulfanyl)octanal oxime + 2 NADP(+) + 3 H2O = 2 H(+) + L-pentahomomethionine + 2 O2 + 2 NADPH
Mass and charge balanced.
Compounds:
- CO2 (MNXM13; chebi:16526), CO2, charge 0, SMILES O=C=O
- (E)-8-(methylsulfanyl)octanal oxime (MNXM3521; chebi:134684), C9H19NOS, charge 0, SMILES CSCCCCCCC/C=N/O
- NADP(+) (MNXM5; chebi:58349), C21H25N7O17P3, charge -3, SMILES NC(=O)C1=CC=C[N+]([C@@H]2O[C@H](COP(=O)([O-])OP(=O)([O-])OC[C@H]3O[C@@H](N4C=NC5=C4N=CN=C5N)[C@H](OP(=O)([O-])[O-])[C@@H]3O)[C@@H](O)[C@H]2O)=C1
- H2O (WATER; mnx:WATER), H2O, charge 0, SMILES [H]O[H]
- H(+) (MNXM1; mnx:PROTON), H, charge 1, SMILES [H+]
- L-pentahomomethionine (MNXM730735; chebi:134635), C10H21NO2S, charge 0, SMILES CSCCCCCCC[C@H]([NH3+])C(=O)[O-]
- O2 (MNXM735438; chebi:15379), O2, charge 0, SMILES O=O
- NADPH (MNXM738702; chebi:57783), C21H26N7O17P3, charge -4, SMILES NC(=O)C1=CN([C@@H]2O[C@H](COP(=O)([O-])OP(=O)([O-])OC[C@H]3O[C@@H](N4C=NC5=C4N=CN=C5N)[C@H](OP(=O)([O-])[O-])[C@@H]3O)[C@@H](O)[C@H]2O)C=CC1
EC numbers: 1.14.13.-

The same reaction in each source database:
- ModelSEED rxn14237 (pentahomomethionine,NADPH:oxygen oxidoreductase (N-hydroxylating, decarboxylating); R08674; pentahomomethionine,NADPH:oxygen oxidoreductase (N-hydroxylating,decarboxylating)): 2 NADPH + 2 O2 + 2 H+ + Pentahomomethionine = 3 H2O + 2 NADP + CO2 + 8-Methylthiooctanaldoxime
- ModelSEED rxn27034 (RXNQT-4312.r; pentahomomethionine,NADPH:oxygen oxidoreductase (N-hydroxylating, decarboxylating); pentahomomethionine,NADPH:oxygen oxidoreductase (N-hydroxylating,decarboxylating)): 2 NADPH + 2 O2 + 2 H+ + Pentahomomethionine = 3 H2O + 2 NADP + CO2 + 8-Methylthiooctanaldoxime
